Organism: Homo sapiens
Source: DisGeNet, disease

Members (12):
- AMN, APP, CALCA, CIRBP, MCAM, NGF, PNOC, POMC, PTGS2, TAC1, TACR1, TNF

Category: Neurogenic Inflammation